cuticular wax biosynthesis

Organisms with evidence: Arabidopsis thaliana
Source: PlantCyc 17.0

Identifier: PWY-282
Pathway class: Epidermal Structures; Fatty Acid and Lipid Biosynthesis
Linked pathways: a very-long-chain fatty acyl-CoA -> very long chain fatty acid biosynthesis I
References: PMID 10330468, 16980563, 18621978, 17905869

Summary:
Above-ground epidermal surfaces of vascular plants are covered by a lipophilic layer known as the cuticle. Plant cuticles are composed of cutin (cutin biosynthesis) and cuticular wax. The major components of cuticular wax are very long chain fatty acids (chain length is greater than 18 carbon) and very long chain fatty acid derived aldehydes, alkanes, secondary alcohols, ketones, primary alcohols, and wax esters. The composition of cuticular wax varies among species and even within species in different tissues and at different developmental stages.

Reaction steps:
1. a very-long-chain fatty acyl-CoA + NADPH + H+ => a very-long-chain fatty aldehyde + coenzyme A + NADP+ (EC 1.2.1; RXN-1021)
   no enzyme is linked to this step in the database
2. a very-long-chain fatty aldehyde => an alkane + carbon monoxide (EC 4.1.99.5; RXN-1025)
   enzyme: fatty aldehyde decarbonylase [Arabidopsis thaliana], encoded by CER1 (AT1G02205); evidence: PMID 8718622. Note: Biochemical studies have shown that the cer1 mutant was blocked in the conversion of C30 aldehydes to C29 alkanes. The cer1 mutant also lacks secondary alcohols and ketones. It suggests that the cer1 gene encodes the fatty aldehyde decarbonylase in wax biosynthesis [PMID 8718622].
3. an alkane => a secondary alcohol (RXN-1022)
   enzyme: midchain alkane hydroxylase [Arabidopsis thaliana], encoded by AT1G57750; located in endoplasmic reticulum membrane; evidence: PMID 17905869. Note: Metabolite analysis of total wax content and wax composition using mutant plants indicated CYP96A15 is responsible for the conversion of alkane to secondary alcohol, and subsequently to ketone. No enzyme kinetic property information is available.
4. a secondary alcohol + an oxidized electron carrier => a ketone + a reduced two electron carrier (EC 1.1.99; RXN-1023)
   no enzyme is linked to this step in the database
5. a very-long-chain fatty acyl-CoA + 2 NADPH + 2 H+ => a very-long-chain fatty alcohol + 2 NADP+ + coenzyme A (EC 1.2.1; RXNQT-4192)
   enzyme: alcohol-forming fatty acyl-CoA reductase [Arabidopsis thaliana], encoded by CER4 (AT4G33790); located in endoplasmic reticulum membrane; evidence: PMID 16980563. Note: Metabolite analysis of total wax content and wax composition using mutant plants indicated CER4 is responsible for the conversion of very long chain fatty acids to primary alcohols. The CER4 cDNA was ectopically expressed in yeast. Novel very long chain primary alcohols C24:0-OH and C26:0-OH were detected in transgenic yeast cells. The conversion of acyl-CoA to alcohol catalyzed by CER4 is a single step reaction without releasing of a possible aldehyde intermediate. No change of aldehyde level was found in CER4 mutants. No novel aldehyde was produced in CER4 transgenic yeasts. There are seven putative fatty acyl-CoA reductases (FARs) genes in the Arabidopsis genome. CER4 is the most closely related FAR to the NADPH-dependent alcohol forming FAR characterized in jojoba.
6. a very-long-chain fatty alcohol + a long-chain fatty acyl-CoA => a wax ester + coenzyme A (EC 2.3.1.75; RXNQT-4193)
   enzyme: wax ester synthase [Arabidopsis thaliana], encoded by WSD1 (AT5G37300); located in endoplasmic reticulum membrane; evidence: PMID 18621978, 17376164. Note: Palmitoyl (16:0-acyl) is the dominant acyl moiety found in Arabidopsis cuticular wax esters. The chain lengths of esterified alcohols are between C20 and C32. The WS cDNA was expressed in E. coli. In vitro assay with the recombinant protein indicated it is a bifunctional enzyme. The wax ester synthase (WS) activity was demonstrated with substrates palmitoyl-CoA and 1-octadecanol (a C18 alcohol). The diacylglycerol acyltransferase (DGAT) activity was demonstrated with substrates palmitoyl-CoA and 1,2-dipalmitoyl-glycerol. However, the recombinant enzyme has a ratio of 10.9 between its WS and DGAT activities. The WS cDNA was also ectopically expressed in yeast. Transgenic yeast cells produced wax esters when supplemented with palmitate with either octadecanol (C18), tetracosanol (C24) or octacosanol (C28).

Genes (4): CER1, AT1G57750, CER4, WSD1
